Organism: Mus musculus
Source: PhosphoSitePlus regulatory sites

Modified sites with a known effect (4):
- K21 sumoylation: EGPRDGLkKERLVDD | function: protein stabilization | PMID 14613580
- S32 phosphorylation: LVDDRHDsGLDSMKD | function: protein degradation; ubiquitination | process: carcinogenesis, inhibited; apoptosis, induced; cell growth, inhibited; transcription, induced | PMID 10497169; 12070292; 14526390; 22633953; 34145038; 35637461; 36309088
- S36 phosphorylation: RHDSGLDsMKDEEYE | function: protein degradation | PMID 10497169; 22633953
- S293 phosphorylation: EESYDTEsEFTEDEL | function: protein degradation | note: S293 phosphorylation is required for rapid proteolysis of the unassociated protein. | PMID 8668171

Protein: Nfkbia (nuclear factor of kappa light polypeptide gene enhancer in B cells inhibitor, alpha)
Protein type: DNA-binding; Inhibitor
UniProt: Q9Z1E3
